GNRHR mutation
KEGG variant 2798v1, Homo sapiens
Type: Loss of function
Gene: GNRHR  gonadotropin releasing hormone receptor

Variations
mutations; OmimVar: 138850

Networks
KISS1-GnRH-LH/FSH-E2 signaling (nt06323)

Diseases
Hypogonadotropic hypogonadism (H00255)

References
Cioppi F et al. Genetics of ncHH: from a peculiar inheritance of a novel GNRHR mutation to a comprehensive review of the literature. Andrology 7:88-101 (2019) doi:10.1111/andr.12563
Kottler ML et al. A new compound heterozygous mutation of the gonadotropin-releasing hormone receptor (L314X, Q106R) in a woman with complete hypogonadotropic hypogonadism: chronic estrogen administration amplifies the gonadotropin defect. J Clin Endocrinol Metab 85:3002-8 (2000) doi:10.1210/jcem.85.9.6783
Maya-Nunez G et al. Molecular basis of hypogonadotropic hypogonadism: restoration of mutant (E(90)K) GnRH receptor function by a deletion at a distant site. J Clin Endocrinol Metab 87:2144-9 (2002) doi:10.1210/jcem.87.5.8386
Caron P et al. Resistance of hypogonadic patients with mutated GnRH receptor genes to pulsatile GnRH administration. J Clin Endocrinol Metab 84:990-6 (1999) doi:10.1210/jcem.84.3.5518
Costa EM et al. Two novel mutations in the gonadotropin-releasing hormone receptor gene in Brazilian patients with hypogonadotropic hypogonadism and normal olfaction. J Clin Endocrinol Metab 86:2680-6 (2001) doi:10.1210/jcem.86.6.7551
Aguilar-Rojas A et al. The gonadotropin-releasing hormone system: Perspectives from reproduction to cancer (Review). Int J Oncol 48:861-8 (2016) doi:10.3892/ijo.2016.3346
